MNXR118702: phenylalanine(histidine) transaminase

Reaction: 2-Oxo-4-phenylbutyric acid (MNXM101665) + L-alanine (MNXM1105732) = H(+) (MNXM1) + pyruvate (MNXM23) + L-homophenylalanine (MNXM7479)
Mass and charge balanced.
EC numbers: 2.6.1.58 (phenylalanine(histidine) transaminase)

The same reaction in each source database:
- MetaCyc RXN-14467: L-homophenylalanine + pyruvate <=> 2-oxo-4-phenylbutanoate + L-alanine
- ModelSEED rxn47411: Pyruvate + L-Homophenylalanine = L-Alanine + 2-Oxo-4-phenylbutyric acid
